# Deoxyribose-phosphate aldolase (gene DEOC, UniProt Q1J9Z9, HMDBP12296); also called DERA, 2-deoxy-D-ribose 5-phosphate aldolase, Phosphodeoxyriboaldolase, Deoxyriboaldolase

Organism: Streptococcus pyogenes MGAS2096
EC: 4.1.2.4
Specific function: Catalyzes a reversible aldol reaction between acetaldehyde and D-glyceraldehyde 3-phosphate to generate 2-deoxy-D-ribose 5-phosphate.
Domains: DeoC (PF01791)

## Pathways
2-deoxy-D-ribose 1-phosphate degradation; pentose phosphate pathway

## Associated metabolites
2-Deoxy-D-ribose

## Gene Ontology
Biological process: deoxyribose phosphate catabolic process; deoxyribonucleotide catabolic process; carbohydrate catabolic process
Cellular component: cytoplasm
Molecular function: deoxyribose-phosphate aldolase activity

## References
PMID 16636287